A compound

Properties:
* Formula: C6H10N2O2
* Exact mass: 142.0742
* Mol weight: 142.16

Reactions:
* N(gamma)-Acetyldiaminobutyrate <=> H2O + this compound (R06979, EC 4.2.1.108)
* this compound + 2-Oxoglutarate + Oxygen <=> 5-Hydroxyectoine + Succinate + CO2 (R08050, EC 1.14.11.55)
* this compound + H2O <=> N(alpha)-Acetyl-L-2,4-diaminobutyrate (R09800, EC 3.5.4.44)

Pathways:
* Glycine, serine and threonine metabolism (map00260)
* Metabolic pathways (map01100)
* Microbial metabolism in diverse environments (map01120)

Modules:
* Ectoine biosynthesis, aspartate => this compound (M00033)
* Ectoine degradation, ectoine => aspartate (M00919)

The compound described above: Ectoine
KEGG compound C06231
Also called: L-Ectoine; (4S)-2-Methyl-1,4,5,6-tetrahydropyrimidine-4-carboxylate

Cross-references:
* CAS: 96702-03-3
* PubChem: 8474
* PDB-CCD: 4CS[PDBj]
* NIKKAJI: J648.947H
